Organism: Salmonella enteritidis PT4 (strain P125109)

Sub-pathway: ADP-L-glycero-beta-D-manno-heptose from D-glycero-beta-D-manno-heptose 7-phosphate
Step 1 of 4: Bifunctional protein HldE, gene hldE (SEN3042), UniProt B5QZ36, EC 2.7.1.167, 2.7.7.70
  D-glycero-beta-D-manno-heptose 7-phosphate + ATP = D-glycero-beta-D-manno-heptose 1,7-bisphosphate + ADP + H(+) [RHEA:27473]
  D-glycero-beta-D-manno-heptose 1-phosphate + ATP + H(+) = ADP-D-glycero-beta-D-manno-heptose + diphosphate [RHEA:27465]
  Function: Catalyzes the phosphorylation of D-glycero-D-manno-heptose 7-phosphate at the C-1 position to selectively form D-glycero-beta-D-manno-heptose-1,7-bisphosphate.
  Function: Catalyzes the ADP transfer from ATP to D-glycero-beta-D-manno-heptose 1-phosphate, yielding ADP-D-glycero-beta-D-manno-heptose.
  Evidence for the pathway: by sequence model
Step 3 of 4: Bifunctional protein HldE, gene hldE (SEN3042), UniProt B5QZ36, EC 2.7.1.167, 2.7.7.70
  D-glycero-beta-D-manno-heptose 7-phosphate + ATP = D-glycero-beta-D-manno-heptose 1,7-bisphosphate + ADP + H(+) [RHEA:27473]
  D-glycero-beta-D-manno-heptose 1-phosphate + ATP + H(+) = ADP-D-glycero-beta-D-manno-heptose + diphosphate [RHEA:27465]
  Evidence for the pathway: by sequence model
Step 4 of 4: ADP-L-glycero-D-manno-heptose-6-epimerase, gene hldD (SEN3532), UniProt B5R5E3, EC 5.1.3.20
  ADP-D-glycero-beta-D-manno-heptose = ADP-L-glycero-beta-D-manno-heptose [RHEA:17577]
  Cofactors: NADP(+)
  Function: Catalyzes the interconversion between ADP-D-glycero-beta-D-manno-heptose and ADP-L-glycero-beta-D-manno-heptose via an epimerization at carbon 6 of the heptose.
  Evidence for the pathway: by sequence model

Pathway: ADP-L-glycero-beta-D-manno-heptose biosynthesis (nucleotide-sugar biosynthesis) in Salmonella enteritidis PT4 (strain P125109).
